Type: synthetic organic

Targets:
1. 5-HT2A receptor [HTR2A] (agonist, full agonist; pKi 9.0; human; PMID 15322733)
2. 5-HT2B receptor [HTR2B] (agonist, full agonist; pKi 7.6; human; PMID 15322733)
3. 5-HT2C receptor [HTR2C] (agonist, full agonist; pKi 8.1; human; PMID 15322733)

Ligand: (+)-DOI